MNXR144863: phospholipase B (phosphatidylcholine), yeast-specific

Reaction: 4 decanoate + 54 hexadecanoate + 100 sn-glycerol 3-phosphocholine + 18 octadecadienoate (n-C18:2) + 10 octadecanoate + 20 tetradecanoate + 12 dodecanoate + 48 octadecenoate + 34 hexadecenoate = Lecithin + 200 H2O
Not balanced or not checked.
Compounds:
- decanoate (MNXM1043; chebi:27689), C10H19O2, charge -1, SMILES CCCCCCCCCC(=O)[O-]
- hexadecanoate (MNXM108; chebi:7896), C16H31O2, charge -1, SMILES CCCCCCCCCCCCCCCC(=O)[O-]
- sn-glycerol 3-phosphocholine (MNXM1369256; chebi:16870), C8H20NO6P, charge 0, SMILES C[N+](C)(C)CCOP(=O)([O-])OC[C@H](O)CO
- octadecadienoate (n-C18:2) (MNXM146422; seedM:cpd16888)
- octadecanoate (MNXM236; chebi:25629), C18H35O2, charge -1, SMILES CCCCCCCCCCCCCCCCCC(=O)[O-]
- tetradecanoate (MNXM314; chebi:30807), C14H27O2, charge -1, SMILES CCCCCCCCCCCCCC(=O)[O-]
- dodecanoate (MNXM402; chebi:18262), C12H23O2, charge -1, SMILES CCCCCCCCCCCC(=O)[O-]
- octadecenoate (MNXM65309; chebi:78049), CO2*, charge -1, SMILES [*]C(=O)[O-]
- hexadecenoate (MNXM900; seedM:cpd15237)
- Lecithin (MNXM1107699; seedM:cpd11624), C10H18NO8P*2, charge 0, SMILES [*]C(=O)OCC(COP(=O)([O-])OCC[N+](C)(C)C)OC([*])=O
- H2O (WATER; mnx:WATER), H2O, charge 0, SMILES [H]O[H]

The same reaction in each source database:
- ModelSEED rxn13382 (phospholipase B (phosphatidylcholine), yeast-specific; PLBPC_SC): H2O + 0.005 Lecithin = 0.27 Palmitate + 0.5 Glycerophosphocholine + 0.05 ocdca + 0.02 Decanoate + 0.06 ddca + 0.1 Myristic acid + 0.17 hexadecenoate + 0.24 octadecenoate + 0.09 octadecadienoate (n-C18:2)
